[Wnt protein] O-palmitoleoyl transferase
EC 2.3.1.250
Class: Transferases > Acyltransferases > Transferring groups other than aminoacyl groups
Systematic name: (9Z)-hexadec-9-enoyl-CoA:[Wnt]-L-serine O-hexadecenoyltransferase
Also called: porcupine; PORCN (gene name)

Reaction
* (9Z)-hexadec-9-enoyl-CoA + [Wnt]-L-serine = CoA + [Wnt]-O-(9Z)-hexadec-9-enoyl-L-serine

Reactions in KEGG
* Palmitoleoyl-CoA + [Wnt]-L-serine <=> CoA + [Wnt]-O-(9Z)-hexadec-9-enoyl-L-serine (R11201)

Substrates
* (9Z)-hexadec-9-enoyl-CoA; [Wnt]-L-serine

Products
* CoA; [Wnt]-O-(9Z)-hexadec-9-enoyl-L-serine

Comment
* The enzyme, found in animals, modifies a specific serine residue in Wnt proteins, e.g. Ser209 in human Wnt3a and Ser224 in chicken WNT1 [2,3]. The enzyme can accept C13 to C16 fatty acids in vitro, but only (9Z)-hexadecenoate modification is observed in vivo [1]. cf. EC 3.1.1.98, [Wnt protein]-O-palmitoleoyl-L-serine hydrolase.

Orthologs
* O-palmitoleoyl transferase (PORCN, K00181): human PORCN

History
* EC 2.3.1.250 created 2015

References
* Takada R et al. Monounsaturated fatty acid modification of Wnt protein: its role in Wnt secretion. Dev Cell 11:791-801 (2006) PMID:17141155
* Gao X and Hannoush RN. Single-cell imaging of Wnt palmitoylation by the acyltransferase porcupine. Nat Chem Biol 10:61-8 (2014) PMID:24292069
* Miranda M et al. Identification of the WNT1 residues required for palmitoylation by Porcupine. FEBS Lett 588:4815-24 (2014) PMID:25451226
